One subsystem of papla-GEM, a genome-scale metabolic model of Papiliotrema laurentii: 2 reactions and 2 genes.

- linoleoyl-CoA [cytoplasm] + ATP [cytoplasm] + H2O [cytoplasm] -> linoleoyl-CoA [peroxisome] + ADP [cytoplasm] + H+ [cytoplasm] + phosphate [cytoplasm]. fatty acyl-CoA transport via ABC system (C18:2), encoded by PAPLA_00910 and PAPLA_00910.
- linoleate [cytoplasm] <-> linoleate [peroxisome]. octadecenoate (n-C18:1) transport, cytoplasm-peroxisome, encoded by PAPLA_04398.

Subsystem: Transport, peroxisome